Curated chemical-gene interactions, Comparative Toxicogenomics Database
Organism: Homo sapiens

The compound results in decreased activity of protein:
- CYP1B1 (PMID 15861043)

The compound results in decreased activity of protein polymorphism:
- CYP1B1 (PMID 15861043)

The compound results in increased expression of mRNA:
- GSTA2 (PMID 16829687)

The compound results in increased expression of:
- HMOX1 (PMID 19642688)

Interactions in context:
- CYP1A2 protein results in increased oxidation of the compound (PMID 25500267)
- the compound inhibits the reaction [CYP1B1 protein results in increased oxidation of benzo(a)pyrene 7,8-dihydrodiol] (PMID 15861043)
- CYP2B6 protein results in increased oxidation of the compound (PMID 25500267)
- [the compound co-treated with NADP] results in decreased activity of CYP2B6 protein (PMID 25500267)
- Mephenytoin inhibits the reaction [[the compound co-treated with NADP] results in decreased activity of CYP2B6 protein] (PMID 25500267)
- CYP2D6 protein results in increased oxidation of the compound (PMID 25500267)

Compound: isoimperatorin (MeSH C055542)
